# PAX3-FOXO1 fusion to transcriptional activation
KEGG network element N00141, Homo sapiens
Type: Variant

## Definition
PAX3-FOXO1 => FLT1

## Steps
1) PAX3-FOXO1 (FOXO1*) induces expression of FLT1.

## Variants
- 2308v1 (PAX3-FOXO1)  PAX3-FOXO1 fusion

## Genes
- FOXO1; forkhead box O1 (GeneID 2308)
- FLT1; fms related tyrosine kinase 1 (GeneID 2321)

## Network maps
- Transcription (cancer) (nt06240)

## Diseases
- Rhabdomyosarcoma (H00037)

## References
- Linardic CM. PAX3-FOXO1 fusion gene in rhabdomyosarcoma. Cancer Lett 270:10-8 (2008) doi:10.1016/j.canlet.2008.03.035
- Barber TD et al. Identification of target genes regulated by PAX3 and PAX3-FKHR in embryogenesis and alveolar rhabdomyosarcoma. Genomics 79:278-84 (2002) doi:10.1006/geno.2002.6703
